Automatic matches of the figure's words to Homo sapiens gene names (unchecked): IDE, SNCA, LPL, APOE, TNF, FADD, NCSTN, BID, GSK3B, BAD, APAF1, CASP3, CASP7, CASP9, CASP12
Automatic matches of the figure's words to Mus musculus gene names (unchecked): Ide, Snca, Lpl, Apoe, Tnf, Fadd, Ncstn, ap, Bid, cx, Gsk3b, Bad, Apaf1, Casp3, Casp7, Casp9, Casp12

Caption: Distribution of differential genes in Alzheimer disease pathway. Through KEGG annotation analysis, we found 7 genes related to the Alzheimer disease pathway. There are 4 core factors in Alzheimer disease, which are APP, PSEN, ApoE, and Tau, shown in red font. The seven genes enriched were Lpl (LPL), Mapt (Tau), Mme (NEP), Ndufa3 (Cx I), Lrp1 (LRP), Gapdh (GAPD), and mt-Co3 (Cx IV). Green boxes indicate down-regulation of related genes, and red indicates up-regulation.
Paper: Analysis of the role of Purα in the pathogenesis of Alzheimer's disease based on RNA-seq and ChIP-seq. Xiaoguang Shi, et al. Sci Rep. 2021;11:12178. PMC8190037, F3
Pathway figure: Analysis of the role of PurA in the pathogenesis of Alzheimer's disease based on RNA-seq and ChIP-seq
